mono-(2-ethylhexyl)phthalate (part 9 of 11)
Mus musculus, Comparative Toxicogenomics Database, MeSH C016599

- [mono-(2-ethylhexyl)phthalate co-treated with Tretinoin] results in decreased expression of SULT2B1 mRNA (PMID 36189433)
- [mono-(2-ethylhexyl)phthalate co-treated with Tretinoin] results in decreased expression of SV2C mRNA (PMID 36189433)
- [monoethyl phthalate co-treated with mono-(2-ethylhexyl)phthalate co-treated with monobutyl phthalate co-treated with monoisononylphthalate co-treated with mono-isobutyl phthalate co-treated with mono-benzyl phthalate] affects the expression of SYBU mRNA (PMID 39752319)
- [mono-(2-ethylhexyl)phthalate co-treated with Tretinoin] results in decreased expression of SYCE1L mRNA (PMID 36189433)
- [mono-(2-ethylhexyl)phthalate co-treated with Tretinoin] results in decreased expression of SYNA mRNA (PMID 36189433)
- [mono-(2-ethylhexyl)phthalate co-treated with Tretinoin] results in increased expression of SYNGR4 mRNA (PMID 36189433)
- [mono-(2-ethylhexyl)phthalate co-treated with Tretinoin] results in increased expression of SYNPR mRNA (PMID 36189433)
- [mono-(2-ethylhexyl)phthalate co-treated with Tretinoin] results in decreased expression of SYT1 mRNA (PMID 36189433)
- [mono-(2-ethylhexyl)phthalate co-treated with Tretinoin] results in decreased expression of SYT15 mRNA (PMID 36189433)
- [mono-(2-ethylhexyl)phthalate co-treated with Tretinoin] results in decreased expression of SYT2 mRNA (PMID 36189433)
- [mono-(2-ethylhexyl)phthalate co-treated with Tretinoin] results in decreased expression of SYT4 mRNA (PMID 36189433)
- [mono-(2-ethylhexyl)phthalate co-treated with Tretinoin] results in decreased expression of SYT6 mRNA (PMID 36189433)
- [mono-(2-ethylhexyl)phthalate co-treated with Tretinoin] results in decreased expression of SYTL3 mRNA (PMID 36189433)
- [mono-(2-ethylhexyl)phthalate co-treated with Tretinoin] results in increased expression of SYTL5 mRNA (PMID 36189433)
- [monoethyl phthalate co-treated with mono-(2-ethylhexyl)phthalate co-treated with monobutyl phthalate co-treated with monoisononylphthalate co-treated with mono-isobutyl phthalate co-treated with mono-benzyl phthalate] affects the expression of TAC2 mRNA (PMID 39752319)
- [monoethyl phthalate co-treated with mono-(2-ethylhexyl)phthalate co-treated with monobutyl phthalate co-treated with monoisononylphthalate co-treated with mono-isobutyl phthalate co-treated with mono-benzyl phthalate] affects the expression of TACC3 mRNA (PMID 39752319)
- [mono-(2-ethylhexyl)phthalate co-treated with Tretinoin] results in increased expression of TAF7L2 mRNA (PMID 36189433)
- [mono-(2-ethylhexyl)phthalate co-treated with Tretinoin] results in decreased expression of TAFA2 mRNA (PMID 36189433)
- [monoethyl phthalate co-treated with mono-(2-ethylhexyl)phthalate co-treated with monobutyl phthalate co-treated with monoisononylphthalate co-treated with mono-isobutyl phthalate co-treated with mono-benzyl phthalate] affects the expression of TAFA4 mRNA (PMID 39752319)
- [mono-(2-ethylhexyl)phthalate co-treated with Tretinoin] results in increased expression of TBX22 mRNA (PMID 36189433)
- [mono-(2-ethylhexyl)phthalate co-treated with Tretinoin] results in increased expression of TBX3 mRNA (PMID 36189433)
- [mono-(2-ethylhexyl)phthalate co-treated with Tretinoin] results in increased expression of TBX3OS1 mRNA (PMID 36189433)
- [mono-(2-ethylhexyl)phthalate co-treated with Tretinoin] results in increased expression of TCERG1L mRNA (PMID 36189433)
- [mono-(2-ethylhexyl)phthalate co-treated with Tretinoin] results in decreased expression of TCL1 mRNA (PMID 36189433)
- [mono-(2-ethylhexyl)phthalate co-treated with Tretinoin] results in decreased expression of TDH mRNA (PMID 36189433)
- [mono-(2-ethylhexyl)phthalate co-treated with Tretinoin] results in decreased expression of TDRD5 mRNA (PMID 36189433)
- [monoethyl phthalate co-treated with mono-(2-ethylhexyl)phthalate co-treated with monobutyl phthalate co-treated with monoisononylphthalate co-treated with mono-isobutyl phthalate co-treated with mono-benzyl phthalate] affects the expression of TEDC1 mRNA (PMID 39752319)
- [mono-(2-ethylhexyl)phthalate co-treated with Tretinoin] results in decreased expression of TEF mRNA (PMID 36189433)
- [mono-(2-ethylhexyl)phthalate co-treated with Tretinoin] results in decreased expression of TEKT5 mRNA (PMID 36189433)
- [mono-(2-ethylhexyl)phthalate co-treated with Tretinoin] results in decreased expression of TENM1 mRNA (PMID 36189433)
- [mono-(2-ethylhexyl)phthalate co-treated with Tretinoin] results in decreased expression of TEPP mRNA (PMID 36189433)
- [mono-(2-ethylhexyl)phthalate co-treated with Tretinoin] results in increased expression of TERB1 mRNA (PMID 36189433)
- [mono-(2-ethylhexyl)phthalate co-treated with Tretinoin] results in increased expression of TERB2 mRNA (PMID 36189433)
- [mono-(2-ethylhexyl)phthalate co-treated with Tretinoin] results in increased expression of TEX11 mRNA (PMID 36189433)
- [mono-(2-ethylhexyl)phthalate co-treated with Tretinoin] results in increased expression of TEX13B mRNA (PMID 36189433)
- [mono-(2-ethylhexyl)phthalate co-treated with Tretinoin] results in increased expression of TEX13D mRNA (PMID 36189433)
- [mono-(2-ethylhexyl)phthalate co-treated with Tretinoin] results in decreased expression of TEX21 mRNA (PMID 36189433)
- [mono-(2-ethylhexyl)phthalate co-treated with Tretinoin] results in decreased expression of TFAP2C mRNA (PMID 36189433)
- [mono-(2-ethylhexyl)phthalate co-treated with Tretinoin] results in decreased expression of TFAP2E mRNA (PMID 36189433)
- [mono-(2-ethylhexyl)phthalate co-treated with Tretinoin] results in decreased expression of TFCP2L1 mRNA (PMID 36189433)
- [mono-(2-ethylhexyl)phthalate co-treated with Tretinoin] results in decreased expression of TFR2 mRNA (PMID 36189433)
- [mono-(2-ethylhexyl)phthalate co-treated with Tretinoin] results in increased expression of TFRC mRNA (PMID 36189433)
- [mono-(2-ethylhexyl)phthalate co-treated with Tretinoin] results in decreased expression of TGFA mRNA (PMID 36189433)
- [mono-(2-ethylhexyl)phthalate co-treated with Tretinoin] results in increased expression of TGM5 mRNA (PMID 36189433)
- [mono-(2-ethylhexyl)phthalate co-treated with Tretinoin] results in decreased expression of TH mRNA (PMID 36189433)
- [mono-(2-ethylhexyl)phthalate co-treated with Tretinoin] results in decreased expression of THAP8 mRNA (PMID 36189433)
- [Diethylhexyl Phthalate results in increased abundance of mono-(2-ethylhexyl)phthalate] which results in decreased expression of THBS1 mRNA (PMID 38730545)
- [monoethyl phthalate co-treated with mono-(2-ethylhexyl)phthalate co-treated with monobutyl phthalate co-treated with monoisononylphthalate co-treated with mono-isobutyl phthalate co-treated with mono-benzyl phthalate] affects the expression of THRB mRNA (PMID 39752319)
- [mono-(2-ethylhexyl)phthalate co-treated with Tretinoin] results in decreased expression of THSD7B mRNA (PMID 36189433)
- [mono-(2-ethylhexyl)phthalate co-treated with Tretinoin] results in increased expression of TINAGL1 mRNA (PMID 36189433)
- [Lycopene co-treated with mono-(2-ethylhexyl)phthalate] results in decreased expression of TJP1 protein (PMID 36087924)
- selenomethylselenocysteine inhibits the reaction [mono-(2-ethylhexyl)phthalate results in decreased expression of TJP1 protein] (PMID 39360521)
- [mono-(2-ethylhexyl)phthalate co-treated with Tretinoin] results in increased expression of TKTL2 mRNA (PMID 36189433)
- [mono-(2-ethylhexyl)phthalate co-treated with Tretinoin] results in decreased expression of TLCD3B mRNA (PMID 36189433)
- [mono-(2-ethylhexyl)phthalate co-treated with Tretinoin] results in increased expression of TLCD4 mRNA (PMID 36189433)
- [mono-(2-ethylhexyl)phthalate co-treated with Tretinoin] results in decreased expression of TLL1 mRNA (PMID 36189433)
- [mono-(2-ethylhexyl)phthalate co-treated with Tretinoin] results in decreased expression of TLR2 mRNA (PMID 36189433)
- [monoethyl phthalate co-treated with mono-(2-ethylhexyl)phthalate co-treated with monobutyl phthalate co-treated with monoisononylphthalate co-treated with mono-isobutyl phthalate co-treated with mono-benzyl phthalate] affects the expression of TMED5 mRNA (PMID 39752319)
- [mono-(2-ethylhexyl)phthalate co-treated with Tretinoin] results in decreased expression of TMEFF2 mRNA (PMID 36189433)
- [mono-(2-ethylhexyl)phthalate co-treated with Tretinoin] results in increased expression of TMEM114 mRNA (PMID 36189433)
- [mono-(2-ethylhexyl)phthalate co-treated with Tretinoin] results in increased expression of TMEM117 mRNA (PMID 36189433)
- [mono-(2-ethylhexyl)phthalate co-treated with Tretinoin] results in decreased expression of TMEM132C mRNA (PMID 36189433)
- [mono-(2-ethylhexyl)phthalate co-treated with Tretinoin] results in decreased expression of TMEM150C mRNA (PMID 36189433)
- [monoethyl phthalate co-treated with mono-(2-ethylhexyl)phthalate co-treated with monobutyl phthalate co-treated with monoisononylphthalate co-treated with mono-isobutyl phthalate co-treated with mono-benzyl phthalate] affects the expression of TMEM171 mRNA (PMID 39752319)
- [mono-(2-ethylhexyl)phthalate co-treated with Tretinoin] results in decreased expression of TMEM178B mRNA (PMID 36189433)
- [monoethyl phthalate co-treated with mono-(2-ethylhexyl)phthalate co-treated with monobutyl phthalate co-treated with monoisononylphthalate co-treated with mono-isobutyl phthalate co-treated with mono-benzyl phthalate] affects the expression of TMEM212 mRNA (PMID 39752319)
- [mono-(2-ethylhexyl)phthalate co-treated with Tretinoin] results in increased expression of TMEM255A mRNA (PMID 36189433)
- [mono-(2-ethylhexyl)phthalate co-treated with Tretinoin] results in decreased expression of TMEM26 mRNA (PMID 36189433)
- [mono-(2-ethylhexyl)phthalate co-treated with Tretinoin] results in decreased expression of TMEM52 mRNA (PMID 36189433)
- [mono-(2-ethylhexyl)phthalate co-treated with Tretinoin] results in increased expression of TMEM54 mRNA (PMID 36189433)
- [mono-(2-ethylhexyl)phthalate co-treated with Tretinoin] results in increased expression of TMEM59L mRNA (PMID 36189433)
- [mono-(2-ethylhexyl)phthalate co-treated with Tretinoin] results in decreased expression of TMEM72 mRNA (PMID 36189433)
- [mono-(2-ethylhexyl)phthalate co-treated with Tretinoin] results in decreased expression of TMOD1 mRNA (PMID 36189433)
- pifithrin inhibits the reaction [mono-(2-ethylhexyl)phthalate results in increased expression of TNFRSF10B protein] (PMID 33162236)
- [mono-(2-ethylhexyl)phthalate co-treated with Tretinoin] results in increased expression of TNFRSF13B mRNA (PMID 36189433)
- [mono-(2-ethylhexyl)phthalate co-treated with Tretinoin] results in increased expression of TNFRSF21 mRNA (PMID 36189433)
- [monoethyl phthalate co-treated with mono-(2-ethylhexyl)phthalate co-treated with monobutyl phthalate co-treated with monoisononylphthalate co-treated with mono-isobutyl phthalate co-treated with mono-benzyl phthalate] affects the expression of TNFRSF9 mRNA (PMID 39752319)
- [mono-(2-ethylhexyl)phthalate co-treated with Tretinoin] results in increased expression of TNFSF13B mRNA (PMID 36189433)
- [monoethyl phthalate co-treated with mono-(2-ethylhexyl)phthalate co-treated with monobutyl phthalate co-treated with monoisononylphthalate co-treated with mono-isobutyl phthalate co-treated with mono-benzyl phthalate] affects the expression of TNIK mRNA (PMID 39752319)
- [mono-(2-ethylhexyl)phthalate co-treated with Tretinoin] results in decreased expression of TNNC2 mRNA (PMID 36189433)
- [mono-(2-ethylhexyl)phthalate co-treated with Tretinoin] results in increased expression of TNNT1 mRNA (PMID 36189433)
- [mono-(2-ethylhexyl)phthalate co-treated with Tretinoin] results in decreased expression of TNNT2 mRNA (PMID 36189433)
- [monoethyl phthalate co-treated with mono-(2-ethylhexyl)phthalate co-treated with monobutyl phthalate co-treated with monoisononylphthalate co-treated with mono-isobutyl phthalate co-treated with mono-benzyl phthalate] affects the expression of TNS3 mRNA (PMID 39752319)
- [mono-(2-ethylhexyl)phthalate co-treated with Tretinoin] results in decreased expression of TOGARAM2 mRNA (PMID 36189433)
- [mono-(2-ethylhexyl)phthalate co-treated with Tretinoin] results in increased expression of TOX2 mRNA (PMID 36189433)
- pifithrin inhibits the reaction [mono-(2-ethylhexyl)phthalate results in increased expression of TP53 protein] (PMID 33162236)
- [mono-(2-ethylhexyl)phthalate co-treated with Tretinoin] results in increased expression of TPBGL mRNA (PMID 36189433)
- [monoethyl phthalate co-treated with mono-(2-ethylhexyl)phthalate co-treated with monobutyl phthalate co-treated with monoisononylphthalate co-treated with mono-isobutyl phthalate co-treated with mono-benzyl phthalate] affects the expression of TPST2 mRNA (PMID 39752319)
- [monoethyl phthalate co-treated with mono-(2-ethylhexyl)phthalate co-treated with monobutyl phthalate co-treated with monoisononylphthalate co-treated with mono-isobutyl phthalate co-treated with mono-benzyl phthalate] affects the expression of TPX2 mRNA (PMID 39752319)
- [mono-(2-ethylhexyl)phthalate co-treated with Tretinoin] results in increased expression of TRAP1A mRNA (PMID 36189433)
- [mono-(2-ethylhexyl)phthalate co-treated with Tretinoin] results in increased expression of TRH mRNA (PMID 36189433)
- [mono-(2-ethylhexyl)phthalate co-treated with Tretinoin] results in increased expression of TRIB3 mRNA (PMID 36189433)
- [mono-(2-ethylhexyl)phthalate co-treated with Tretinoin] results in decreased expression of TRIM30B mRNA (PMID 36189433)
- [mono-(2-ethylhexyl)phthalate co-treated with Tretinoin] results in decreased expression of TRIM61 mRNA (PMID 36189433)
- [mono-(2-ethylhexyl)phthalate co-treated with Tretinoin] results in increased expression of TRIM72 mRNA (PMID 36189433)
- [mono-(2-ethylhexyl)phthalate co-treated with Tretinoin] results in decreased expression of TRIM9 mRNA (PMID 36189433)
- [mono-(2-ethylhexyl)phthalate co-treated with Tretinoin] results in decreased expression of TRIML1 mRNA (PMID 36189433)
- [mono-(2-ethylhexyl)phthalate co-treated with Tretinoin] results in decreased expression of TRIML2 mRNA (PMID 36189433)
- [monoethyl phthalate co-treated with mono-(2-ethylhexyl)phthalate co-treated with monobutyl phthalate co-treated with monoisononylphthalate co-treated with mono-isobutyl phthalate co-treated with mono-benzyl phthalate] affects the expression of TROAP mRNA (PMID 39752319)
- Selenomethionine inhibits the reaction [mono-(2-ethylhexyl)phthalate results in increased expression of TRP53 protein] (PMID 20659492)
- Sodium Selenite inhibits the reaction [mono-(2-ethylhexyl)phthalate results in increased expression of TRP53 protein] (PMID 20659492)
- [mono-(2-ethylhexyl)phthalate co-treated with Tretinoin] results in decreased expression of TRP63 mRNA (PMID 36189433)
- [mono-(2-ethylhexyl)phthalate co-treated with Tretinoin] results in decreased expression of TRPC4 mRNA (PMID 36189433)
- [mono-(2-ethylhexyl)phthalate co-treated with Tretinoin] results in decreased expression of TRPC6 mRNA (PMID 36189433)
- [mono-(2-ethylhexyl)phthalate co-treated with Tretinoin] results in increased expression of TRPM3 mRNA (PMID 36189433)
- [mono-(2-ethylhexyl)phthalate co-treated with Tretinoin] results in decreased expression of TRPV4 mRNA (PMID 36189433)
- [mono-(2-ethylhexyl)phthalate co-treated with Tretinoin] results in decreased expression of TSPAN15 mRNA (PMID 36189433)
- [monoethyl phthalate co-treated with mono-(2-ethylhexyl)phthalate co-treated with monobutyl phthalate co-treated with monoisononylphthalate co-treated with mono-isobutyl phthalate co-treated with mono-benzyl phthalate] affects the expression of TSPAN18 mRNA (PMID 39752319)
- [mono-(2-ethylhexyl)phthalate co-treated with Tretinoin] results in increased expression of TSPAN32 mRNA (PMID 36189433)
- [mono-(2-ethylhexyl)phthalate co-treated with Tretinoin] results in decreased expression of TSPAN8 mRNA (PMID 36189433)
- [Genistein co-treated with mono-(2-ethylhexyl)phthalate] results in increased expression of TSPO mRNA (PMID 27181934)
- [mono-(2-ethylhexyl)phthalate co-treated with Tretinoin] results in decreased expression of TSPOAP1 mRNA (PMID 36189433)
- [mono-(2-ethylhexyl)phthalate co-treated with Tretinoin] results in decreased expression of TTC39AOS1 mRNA (PMID 36189433)
- [monoethyl phthalate co-treated with mono-(2-ethylhexyl)phthalate co-treated with monobutyl phthalate co-treated with monoisononylphthalate co-treated with mono-isobutyl phthalate co-treated with mono-benzyl phthalate] affects the expression of TTC39B mRNA (PMID 39752319)
- [mono-(2-ethylhexyl)phthalate co-treated with Tretinoin] results in decreased expression of TTLL3 mRNA (PMID 36189433)
- [mono-(2-ethylhexyl)phthalate co-treated with Tretinoin] results in increased expression of TUBA3A mRNA (PMID 36189433)
- [mono-(2-ethylhexyl)phthalate co-treated with Tretinoin] results in increased expression of TUBA3B mRNA (PMID 36189433)
- [monoethyl phthalate co-treated with mono-(2-ethylhexyl)phthalate co-treated with monobutyl phthalate co-treated with monoisononylphthalate co-treated with mono-isobutyl phthalate co-treated with mono-benzyl phthalate] affects the expression of TWIST2 mRNA (PMID 39752319)
- [mono-(2-ethylhexyl)phthalate co-treated with Tretinoin] results in increased expression of UBAP1L mRNA (PMID 36189433)
- [monoethyl phthalate co-treated with mono-(2-ethylhexyl)phthalate co-treated with monobutyl phthalate co-treated with monoisononylphthalate co-treated with mono-isobutyl phthalate co-treated with mono-benzyl phthalate] affects the expression of UBASH3B mRNA (PMID 39752319)
- [monoethyl phthalate co-treated with mono-(2-ethylhexyl)phthalate co-treated with monobutyl phthalate co-treated with monoisononylphthalate co-treated with mono-isobutyl phthalate co-treated with mono-benzyl phthalate] affects the expression of UBE2C mRNA (PMID 39752319)
- [monoethyl phthalate co-treated with mono-(2-ethylhexyl)phthalate co-treated with monobutyl phthalate co-treated with monoisononylphthalate co-treated with mono-isobutyl phthalate co-treated with mono-benzyl phthalate] affects the expression of UBE2I mRNA (PMID 39752319)
- [monoethyl phthalate co-treated with mono-(2-ethylhexyl)phthalate co-treated with monobutyl phthalate co-treated with monoisononylphthalate co-treated with mono-isobutyl phthalate co-treated with mono-benzyl phthalate] affects the expression of UBE2J1 mRNA (PMID 39752319)
- [mono-(2-ethylhexyl)phthalate co-treated with Tretinoin] results in increased expression of UGT8A mRNA (PMID 36189433)
- [mono-(2-ethylhexyl)phthalate co-treated with Tretinoin] results in decreased expression of UNC13D mRNA (PMID 36189433)
- [mono-(2-ethylhexyl)phthalate co-treated with Tretinoin] results in decreased expression of UTF1 mRNA (PMID 36189433)
- [Diethylhexyl Phthalate results in increased abundance of mono-(2-ethylhexyl)phthalate] which results in decreased expression of VCAM1 mRNA (PMID 38730545)
- [mono-(2-ethylhexyl)phthalate co-treated with Tretinoin] results in decreased expression of VCAM1 mRNA (PMID 36189433)
- [mono-(2-ethylhexyl)phthalate co-treated with Tretinoin] results in increased expression of VDR mRNA (PMID 36189433)
- [monoethyl phthalate co-treated with mono-(2-ethylhexyl)phthalate co-treated with monobutyl phthalate co-treated with monoisononylphthalate co-treated with mono-isobutyl phthalate co-treated with mono-benzyl phthalate] affects the expression of VEGFA mRNA (PMID 39752319)
- [mono-(2-ethylhexyl)phthalate co-treated with Tretinoin] results in decreased expression of VEGFD mRNA (PMID 36189433)
- [mono-(2-ethylhexyl)phthalate co-treated with Tretinoin] results in increased expression of VEPH1 mRNA (PMID 36189433)
- Lycopene inhibits the reaction [mono-(2-ethylhexyl)phthalate results in decreased expression of VIM protein] (PMID 36087924)
- [mono-(2-ethylhexyl)phthalate co-treated with Tretinoin] results in increased expression of VIPR1 mRNA (PMID 36189433)
- [mono-(2-ethylhexyl)phthalate co-treated with Tretinoin] results in decreased expression of VMN2R12 mRNA (PMID 36189433)
- [mono-(2-ethylhexyl)phthalate co-treated with Tretinoin] results in increased expression of VSIG1 mRNA (PMID 36189433)
- [mono-(2-ethylhexyl)phthalate co-treated with Tretinoin] results in decreased expression of VSTM2A mRNA (PMID 36189433)
- [mono-(2-ethylhexyl)phthalate co-treated with Tretinoin] results in decreased expression of VSTM2L mRNA (PMID 36189433)
- [mono-(2-ethylhexyl)phthalate co-treated with Tretinoin] results in increased expression of VWA3A mRNA (PMID 36189433)
- [mono-(2-ethylhexyl)phthalate co-treated with Tretinoin] results in decreased expression of VWF mRNA (PMID 36189433)
- [mono-(2-ethylhexyl)phthalate co-treated with Tretinoin] results in increased expression of VXN mRNA (PMID 36189433)
- [mono-(2-ethylhexyl)phthalate co-treated with Tretinoin] results in increased expression of WBP2NL mRNA (PMID 36189433)
- [mono-(2-ethylhexyl)phthalate co-treated with Tretinoin] results in increased expression of WDR25 mRNA (PMID 36189433)
- [mono-(2-ethylhexyl)phthalate co-treated with Tretinoin] results in decreased expression of WDR64 mRNA (PMID 36189433)
- [mono-(2-ethylhexyl)phthalate co-treated with Tretinoin] results in decreased expression of WFDC10 mRNA (PMID 36189433)
- [mono-(2-ethylhexyl)phthalate co-treated with Tretinoin] results in increased expression of WFDC15A mRNA (PMID 36189433)
- [mono-(2-ethylhexyl)phthalate co-treated with Tretinoin] results in increased expression of WFDC18 mRNA (PMID 36189433)
- [mono-(2-ethylhexyl)phthalate co-treated with Tretinoin] results in decreased expression of WFDC2 mRNA (PMID 36189433)
- [mono-(2-ethylhexyl)phthalate co-treated with Tretinoin] results in decreased expression of WFDC8 mRNA (PMID 36189433)
- [mono-(2-ethylhexyl)phthalate co-treated with Tretinoin] results in increased expression of WIF1 mRNA (PMID 36189433)
- mono-(2-ethylhexyl)phthalate affects the reaction [[Dexamethasone co-treated with Ascorbic Acid co-treated with beta-glycerophosphoric acid] affects the expression of WNT1 mRNA] (PMID 28921615)
- mono-(2-ethylhexyl)phthalate affects the reaction [[Dexamethasone co-treated with Ascorbic Acid co-treated with beta-glycerophosphoric acid] affects the expression of WNT1 protein] (PMID 28921615)
- [monoethyl phthalate co-treated with mono-(2-ethylhexyl)phthalate co-treated with monobutyl phthalate co-treated with monoisononylphthalate co-treated with mono-isobutyl phthalate co-treated with mono-benzyl phthalate] affects the expression of WNT10B mRNA (PMID 39752319)
- [mono-(2-ethylhexyl)phthalate co-treated with Tretinoin] results in decreased expression of WNT3 mRNA (PMID 36189433)
- [mono-(2-ethylhexyl)phthalate co-treated with Tretinoin] results in increased expression of WNT4 mRNA (PMID 36189433)
- [monoethyl phthalate co-treated with mono-(2-ethylhexyl)phthalate co-treated with monobutyl phthalate co-treated with monoisononylphthalate co-treated with mono-isobutyl phthalate co-treated with mono-benzyl phthalate] affects the expression of WNT4 mRNA (PMID 39752319)
- [monoethyl phthalate co-treated with mono-(2-ethylhexyl)phthalate co-treated with monobutyl phthalate co-treated with monoisononylphthalate co-treated with mono-isobutyl phthalate co-treated with mono-benzyl phthalate] affects the expression of WNT5A mRNA (PMID 39752319)
- [mono-(2-ethylhexyl)phthalate co-treated with Tretinoin] results in increased expression of WNT8A mRNA (PMID 36189433)
- [mono-(2-ethylhexyl)phthalate co-treated with Tretinoin] results in increased expression of WT1OS mRNA (PMID 36189433)
- [mono-(2-ethylhexyl)phthalate co-treated with Tretinoin] results in decreased expression of XAF1 mRNA (PMID 36189433)
- 4-phenylbutyric acid inhibits the reaction [mono-(2-ethylhexyl)phthalate results in increased expression of XBP1 protein alternative form] (PMID 37692514)
- Acetylcysteine inhibits the reaction [mono-(2-ethylhexyl)phthalate results in increased expression of XBP1 protein alternative form] (PMID 37692514)
- mono-(2-ethylhexyl)phthalate results in increased expression of and results in increased localization of XBP1 protein alternative form (PMID 37692514)
- Toyocamycin inhibits the reaction [mono-(2-ethylhexyl)phthalate results in increased expression of XBP1 protein alternative form] (PMID 37692514)
- [mono-(2-ethylhexyl)phthalate co-treated with Tretinoin] results in decreased expression of XKRX mRNA (PMID 36189433)
- [mono-(2-ethylhexyl)phthalate co-treated with Tretinoin] results in increased expression of XLR4B mRNA (PMID 36189433)
- [mono-(2-ethylhexyl)phthalate co-treated with Tretinoin] results in increased expression of XLR4C mRNA (PMID 36189433)
- [monoethyl phthalate co-treated with mono-(2-ethylhexyl)phthalate co-treated with monobutyl phthalate co-treated with monoisononylphthalate co-treated with mono-isobutyl phthalate co-treated with mono-benzyl phthalate] affects the expression of YBX1 mRNA (PMID 39752319)
- [mono-(2-ethylhexyl)phthalate co-treated with Tretinoin] results in decreased expression of ZAR1 mRNA (PMID 36189433)
- [mono-(2-ethylhexyl)phthalate co-treated with Tretinoin] results in increased expression of ZBTB7C mRNA (PMID 36189433)
- [monoethyl phthalate co-treated with mono-(2-ethylhexyl)phthalate co-treated with monobutyl phthalate co-treated with monoisononylphthalate co-treated with mono-isobutyl phthalate co-treated with mono-benzyl phthalate] affects the expression of ZC3H12C mRNA (PMID 39752319)
- [monoethyl phthalate co-treated with mono-(2-ethylhexyl)phthalate co-treated with monobutyl phthalate co-treated with monoisononylphthalate co-treated with mono-isobutyl phthalate co-treated with mono-benzyl phthalate] affects the expression of ZFP277 mRNA (PMID 39752319)
- [monoethyl phthalate co-treated with mono-(2-ethylhexyl)phthalate co-treated with monobutyl phthalate co-treated with monoisononylphthalate co-treated with mono-isobutyl phthalate co-treated with mono-benzyl phthalate] affects the expression of ZFP322A mRNA (PMID 39752319)
- [monoethyl phthalate co-treated with mono-(2-ethylhexyl)phthalate co-treated with monobutyl phthalate co-treated with monoisononylphthalate co-treated with mono-isobutyl phthalate co-treated with mono-benzyl phthalate] affects the expression of ZFP36 mRNA (PMID 39752319)
- [mono-(2-ethylhexyl)phthalate co-treated with Tretinoin] results in increased expression of ZFP36L1-PS mRNA (PMID 36189433)
- [mono-(2-ethylhexyl)phthalate co-treated with Tretinoin] results in increased expression of ZFP488 mRNA (PMID 36189433)
- [mono-(2-ethylhexyl)phthalate co-treated with Tretinoin] results in decreased expression of ZFP831 mRNA (PMID 36189433)
- [mono-(2-ethylhexyl)phthalate co-treated with Tretinoin] results in decreased expression of ZG16 mRNA (PMID 36189433)
- [mono-(2-ethylhexyl)phthalate co-treated with Tretinoin] results in increased expression of ZIC5 mRNA (PMID 36189433)
- [mono-(2-ethylhexyl)phthalate co-treated with Tretinoin] results in increased expression of ZIM1 mRNA (PMID 36189433)
- [mono-(2-ethylhexyl)phthalate co-treated with Tretinoin] results in increased expression of ZIM3 mRNA (PMID 36189433)
- [monoethyl phthalate co-treated with mono-(2-ethylhexyl)phthalate co-treated with monobutyl phthalate co-treated with monoisononylphthalate co-treated with mono-isobutyl phthalate co-treated with mono-benzyl phthalate] affects the expression of ZPLD1 mRNA (PMID 39752319)

Effects on cell and tissue processes:
- mono-(2-ethylhexyl)phthalate results in increased aerobic respiration, in 3T3-L1 Cells, Adipocytes, Mitochondria (PMID 32522588)
- mono-(2-ethylhexyl)phthalate results in increased aerobic respiration, in 3T3-L1 Cells, Adipocytes (PMID 32522588)
- mono-(2-ethylhexyl)phthalate results in increased aging, in Testis, Spermatocytes, Cell Line (PMID 36174712)
- [mono-(2-ethylhexyl)phthalate results in increased positive regulation of DNA damage response, signal transduction by p53 class mediator] which results in increased aging, in Testis, Spermatocytes, Cell Line (PMID 36174712)
- mono-(2-ethylhexyl)phthalate affects the reaction [[Dexamethasone co-treated with Ascorbic Acid co-treated with beta-glycerophosphoric acid] affects alkaline phosphatase activity], in Mesenchymal Stem Cells, Cells, Cultured (PMID 28921615)
- T 0070907 affects the reaction [mono-(2-ethylhexyl)phthalate affects the reaction [[Dexamethasone co-treated with Ascorbic Acid co-treated with beta-glycerophosphoric acid] affects alkaline phosphatase activity]], in Mesenchymal Stem Cells, Cells, Cultured (PMID 28921615)
- [monoethyl phthalate co-treated with mono-(2-ethylhexyl)phthalate co-treated with mono-isobutyl phthalate co-treated with monoisononylphthalate co-treated with mono-benzyl phthalate] results in increased androstenedione secretion, in Ovarian Follicle (PMID 31884101)
